MNXR206261: reaction in the MetaNetX namespace

Reaction: 1-Eicosapentenoylglycerophosphocholine (Delta 5, 8, 11, 14, 17), Sn1-Lpc (20:5) (MNXM1560709) [side 1] = 1-Eicosapentenoylglycerophosphocholine (Delta 5, 8, 11, 14, 17), Sn1-Lpc (20:5) (MNXM1560709) [side 2]
Mass and charge balanced. Transport between compartments.

The same reaction in each source database:
- VMH PCHOLN205_HSt1e: 1-Eicosapentenoylglycerophosphocholine (Delta 5, 8, 11, 14, 17), Sn1-Lpc (20:5) [extracellular] => 1-Eicosapentenoylglycerophosphocholine (Delta 5, 8, 11, 14, 17), Sn1-Lpc (20:5) [cytosol]
